# DnaJ homolog subfamily B member 7
KEGG ortholog K09513
Symbol: DNAJB7

## Genes in model organisms
* Homo sapiens (human): DNAJB7
* Mus musculus (house mouse): Dnajb7
* Rattus norvegicus (rat): Dnajb7
